MNXR104669: Triacylglycerol acylhydrolase (16:0/18:1(11Z)/18:3(5Z,9Z,12Z))

Reaction: 1,2-Diacyl-sn-glycerol (1-hexadecanoyl,2-(11Z)-octadecenoyl, 16:0/18:1(11Z)) (MNXM145578) + Pinolenic acid (18:3(5Z,9Z,12Z)) (MNXM145797) = Triacylglycerol (16:0/18:1(11Z)/18:3(5Z,9Z,12Z)) (MNXM146631) + H2O (WATER)
Not balanced or not checked.

The same reaction in each source database:
- BiGG TAGAH16018111Z1835Z9Z12Z (Triacylglycerol acylhydrolase (16:0/18:1(11Z)/18:3(5Z,9Z,12Z))): H+ + 1,2-Diacyl-sn-glycerol (1-hexadecanoyl,2-(11Z)-octadecenoyl, 16:0/18:1(11Z)) + Pinolenic acid (18:3(5Z,9Z,12Z)) = H2O H2O + Triacylglycerol (16:0/18:1(11Z)/18:3(5Z,9Z,12Z))
- ModelSEED rxn35097 (triacylglycerol acylhydrolase (16:0/18:1(11Z)/18:3(5Z,9Z,12Z)); R_TAGAH16018111Z1835Z9Z12Z): H2O + Triacylglycerol (16:0/18:1(11Z)/18:3(5Z,9Z,12Z)) = H+ + 1,2-Diacyl-sn-glycerol (1-hexadecanoyl,2-(11Z)-octadecenoyl, 16:0/18:1(11Z)) + pinolenic acid (18:3(5Z,9Z,12Z))
